CWF19L1 (CWF19-like 1, cell cycle control (S. pombe))
Signalling relations curated in SPIKE. Organism: Homo sapiens.

Interacts with: TOM1L1 (IP) [PMID 16169070]